MNXR112503: reaction in the MetaNetX namespace

Reaction: 3,6-Dihydronicotinic acid = 3,6-Dihydropyridine
Not balanced or not checked.
Compounds:
- 3,6-Dihydronicotinic acid (MNXM740434; chebi:80653), C6H7NO2, charge 0, SMILES O=C(O)C1C=CCN=C1
- 3,6-Dihydropyridine (MNXM9969; chebi:80807), C5H7N, charge 0, SMILES C1=CCN=CC1

The same reaction in each source database:
- KEGG R09051: 3,6-Dihydronicotinic acid <=> 3,6-Dihydropyridine
